Organism: Bacillus subtilis 168
Source: SubtiWiki functional category

Genes and their functions:
- ecfA1 (BSU_01450): uptake of micronutrients
   product: ECF transporter (ATP-binding protein)
   EC: 3.6.3.-
   localization: membrane associated (via ecfT) [PMID 10092453]
- ecfA2 (BSU_01460): uptake of micronutrients
   product: ECF transporter (ATP-binding protein)
   EC: 3.6.3.-
   localization: membrane associated (via ecfT) [PMID 10092453]
- ecfT (BSU_01470): uptake of micronutrients
   product: ECF transporter (membrane-spanning protein)
   localization: cell membrane [PMID 20497229]

The category is: The general components of the ECF transporters

Parent categories: Cellular processes > Transporters > ECF transporter
